ysnE
Bacillus subtilis 168, DBTBS 4.1

Genes
Genes Synonyms Direction Genome position Function COG ID
ysnE
+ 2898292..2898747 COG0456R

Operon evidence: Genome analysis
Reference: Wipat A, et al. (1996)

Promoters

No Data

Terminator

Terminator sequence Absolute position Position from stop codon Free energy [kcal/mol] Downstream of
ATAAGGATAGATAAGTGCAGGGGAAGGTCTGTCTTATCTATCTTTTTTTATATTCAC
     >>>>>>>>>>>>>>>>      <<<<<<<<<<<<<<<
2898762..2898798
15..51
-18.1
ysnE
